Progress in the Study of Non-Coding RNAs in Multidifferentiation Potential of Dental-Derived Mesenchymal Stem Cells
Progress in the Study of Non-Coding RNAs in Multidifferentiation Potential of Dental-Derived Mesenchymal Stem Cells. Biyun Zeng, et al. Front Genet. 2022;13:854285. PMC9037064, F3

Overview of signaling pathways involved by ncRNAs during the differentiation of DMSCs. Red indicates signaling pathways associated with osteogenic differentiation. Purple indicates signaling pathways associated with odontogenic differentiation. Arrow indicates promotion and T indicates inhibition. Collectively, ncRNAs related to Wnt/β-catenin signaling pathway are miR-140-5p, miR-214, circRNA124534 and lncRNA POIR. MiR-20a-5p is involved in TGF-β, BMP and MAPK signaling pathway. NcRNAs associated with the BMP signaling pathway are lncPCAT1 and circRNA FAT1. LncRNA GAS5 is involved in BMP and MAPK signaling pathway. MiR-143-3p inhibits OPG-RANKL signaling pathway. NcRNAs related to the MAPK pathway are miR-143-5p, miR-218. MiR-875-5P is related to PDGF signaling pathway. There is a reciprocal positive feedback loop between miR-21 and STAT3 at low concentrations of TNF-α (1–10 ng/ml). MiR-140-5p inhibits the TLR-4 pathway under LPS stimulation. MiR-34a inhibits Notch signaling pathway.

Text mining of the figure suggests these Homo sapiens genes: CTNNB1, TCF4, SMAD3, SMAD2, BAMBI, SMAD4, BMP2, FAT1, PCAT1, MAPK14, MIR21, JAK1, STAT3, STAT1, NOTCH2
